Caption: A general simplified model of BR and ethylene cross-talk. The perception of BR begins in its receptor BRASSINOSTEROID INSENSITIVE 1 (BRI1) which activates BR signaling, which, in turn, controls ethylene biosynthesis in a dose-dependent manner. (A) High levels of BR decrease the activity of BRASSINAZOLE RESISTANT 1/BRI1-EMS SUPPRESSOR 1 (BZR1/BES1), the major transcription factors of the BR signaling pathway while enhancing the stability of the 1-aminocyclopropane-1-carboxylic acid (ACC)-synthase enzyme (ACS) proteins by preventing its degradation by the 26S proteasome and consequently, activating ethylene biosynthesis. (B) Low levels of BR increase the activity of BZR1/BES1, which, in turn, bind to the promoter of the ACC-synthase (ACS) and ACC-oxidase (ACO) genes, inhibiting their transcription and consequently, repressing ethylene biosynthesis. PM represents the plasma membrane.
Paper: Brassinosteroids, the Sixth Class of Phytohormones: A Molecular View from the Discovery to Hormonal Interactions in Plant Development and Stress Adaptation. Ana Laura G. L. Peres, et al. Int J Mol Sci. 2019 Jan;20(2):331. PMC6359644, F6
Pathway figure: A general simplified model of BR and ethylene cross-talk
